Pyruvate dehydrogenase (Pyruvate dehydrogenase E1 component subunit beta, pdhb, UniProt Q7T368)

Organism: not recorded
Cofactors: Thiamine pyrophosphate
EC: 1.2.4.1

Function
The pyruvate dehydrogenase complex catalyzes the overall conversion of pyruvate to acetyl-CoA and CO2.

Reactions catalysed
Pyruvic acid + Thiamine pyrophosphate => 2-(a-Hydroxyethyl)thiamine diphosphate + Carbon dioxide
2-(a-Hydroxyethyl)thiamine diphosphate + Protein N6-(lipoyl)lysine => Thiamine pyrophosphate + S-Acetyldihydrolipoamide-E